Reaction: 4-carboxy-2-hydroxy-cis,cis-muconate (MNXM1054) = (1E)-4-oxobut-1-ene-1,2,4-tricarboxylate (MNXM162444)
Mass and charge balanced.
Compounds:
- 4-carboxy-2-hydroxy-cis,cis-muconate (MNXM1054; chebi:58142), C7H3O7, charge -3, SMILES O=C([O-])/C=C(\C=C(\O)C(=O)[O-])C(=O)[O-]
- (1E)-4-oxobut-1-ene-1,2,4-tricarboxylate (MNXM162444; chebi:57471), C7H3O7, charge -3, SMILES O=C([O-])/C=C(\CC(=O)C(=O)[O-])C(=O)[O-]

The same reaction in each source database:
- KEGG: (1E)-4-Oxobut-1-ene-1,2,4-tricarboxylate <=> (1E,3E)-4-Hydroxybuta-1,3-diene-1,2,4-tricarboxylate
- MetaCyc: (1E)-4-oxobut-1-ene-1,2,4-tricarboxylate <=> (1E,3E)-4-hydroxybuta-1,3-diene-1,2,4-tricarboxylate
- Rhea: (1E)-4-oxobut-1-ene-1,2,4-tricarboxylate = 4-carboxy-2-hydroxy-cis,cis-muconate
- ModelSEED: 4-Oxalomesaconate = 4-Carboxy-2-hydroxy-cis,cis-muconate

Names: 4-oxalomesaconate keto---enol-isomerase; 4-oxalomesaconate keto-enol-isomerase; 4-oxalomesaconate tautomerase; GalD; R09706
EC numbers: 5.3.2.8 (4-oxalomesaconate tautomerase); 5.3.3.16 (Transferred entry: 5.3.2.8)
Source identifiers: KEGG R07839, MetaCyc RXN-9983, Rhea 28931, ModelSEED rxn16552
MetaNetX MNXR126354
